Setx (MGI:MGI:2443480)
GO-CAM causal activity model. Organism: Mus musculus.

Annotated activities:
- Setx acts causally upstream of or within circadian rhythm [mutant phenotype: PMID 22767893]
- Setx acts causally upstream of or within termination of RNA polymerase II transcription [mutant phenotype: PMID 22767893]
- Setx has protein binding; input Xrn2 [physical interaction: PMID 22767893]
- Setx has protein binding; input Per2 [physical interaction: PMID 22767893]